Pathway figure: Tissue-type plasminogen activator promotes murine myofibroblast activation through LDL receptor–related protein 1–mediated integrin signaling
Paper: Tissue-type plasminogen activator promotes murine myofibroblast activation through LDL receptor–related protein 1–mediated integrin signaling. Kebin Hu, et al. J Clin Invest. 2007 Dec 3;117(12):3821-3832. PMC2082143, F10
Possible Homo sapiens genes, matched automatically to the figure's text: HADHA, PLAT, LRP1, C1D, LRPAP1, ILK

Caption: tPA binds to membrane receptor LRP-1, induces its tyrosine phosphorylation, which leads to the increased recruitment of β1 integrin and activates downstream ILK. Blockade of each and every step within this signaling circuit by multiple strategies (numbers 1–5) abolishes the fibrogenic effect of tPA on myofibroblast activation, whereas over-expression of ILK mimics tPA and promotes the TGF-β1–mediated myofibroblast activation (number 6).
